MNXR163020: TNT nitroreductase 2 Hydroxylamino 4 6 dinitrotoluene

Reaction: 2 Hydroxylamino 4 6 dinitrotoluene + 2 NADP(+) + H2O = 2,4,6-trinitrotoluene + 2 NADPH
Not balanced or not checked.
Compounds:
- 2 Hydroxylamino 4 6 dinitrotoluene (MNXM1091699; biggM:2hadnt)
- NADP(+) (MNXM5; chebi:58349), C21H25N7O17P3, charge -3, SMILES NC(=O)C1=CC=C[N+]([C@@H]2O[C@H](COP(=O)([O-])OP(=O)([O-])OC[C@H]3O[C@@H](N4C=NC5=C4N=CN=C5N)[C@H](OP(=O)([O-])[O-])[C@@H]3O)[C@@H](O)[C@H]2O)=C1
- H2O (WATER; mnx:WATER), H2O, charge 0, SMILES [H]O[H]
- 2,4,6-trinitrotoluene (MNXM1094296; chebi:46053), C7H5N3O6, charge 0, SMILES CC1=C([N+](=O)[O-])C=C([N+](=O)[O-])C=C1[N+](=O)[O-]
- NADPH (MNXM738702; chebi:57783), C21H26N7O17P3, charge -4, SMILES NC(=O)C1=CN([C@@H]2O[C@H](COP(=O)([O-])OP(=O)([O-])OC[C@H]3O[C@@H](N4C=NC5=C4N=CN=C5N)[C@H](OP(=O)([O-])[O-])[C@@H]3O)[C@@H](O)[C@H]2O)C=CC1

The same reaction in each source database:
- BiGG TNTR2 (TNT nitroreductase 2 Hydroxylamino 4 6 dinitrotoluene): H2O H2O + 2 Nicotinamide adenine dinucleotide phosphate + 2 Hydroxylamino 4 6 dinitrotoluene = H+ + 2 Nicotinamide adenine dinucleotide phosphate - reduced + 2 4 6 Trinitrotoluene
